Curated chemical-gene interactions, Comparative Toxicogenomics Database
Organism: Euodice malabarica

The compound results in decreased activity of protein:
- ACHE (PMID 8854969)

Compound: Methyl Parathion (MeSH D008743)
